Relationships between metabolic pathways and samples
Shotgun Metagenomics and Volatilome Profile of the Microbiota of Fermented Sausages. Ilario Ferrocino, et al. Appl Environ Microbiol. 2018 Feb 1;84(3):e02120-17. PMC5772244, F3

Relationships between metabolic pathways and samples. KEGG network summarizing the relationships between metabolic pathways related to carbohydrates (red), amino acids (yellow), and lipids (blue) and samples (cyan, spontaneous; green, inoculated). Metabolic pathways and samples are connected with lines (i.e., edges) for which the thickness is proportional to the abundance of that pathway in the connected sample.
